Drug: Aluminoparaaminosalicylate calcium hydrate (JAN)
KEGG drug D01643
Also called: Aluminoparaaminosalicylate calcium pentahydrate; Aluminoparaaminosalicylate calcium; Alumino nippas calcium (TN)

Properties:
* Formula: (C7H5NO3)2. Al. H2O. OH. 5H2O. Ca
* Exact mass: 494.0641
* Mol weight: 494.40

Efficacy:
* Antibacterial (tuberculostatic)

Class:
* Antibacterial
* DG01966  Antitubercular

Classification:
* Therapeutic category of drugs in Japan > 6  Agents against pathologic organisms and parasites > 62  Chemotherapeutics > 622  Tuberculosis preparations > 6221  P-aminosalicylates
* Drug groups > Antibacterial > DG01966  Antitubercular > DG01873  Para-aminosalicylate
* Antimicrobials > Antibacterials > Folic acid biosynthesis inhibitor > Aminosalicylic acid

Comment:
* Paraaminosalicylic acid derivative
* Therapeutic category: 6221
* Chemical structure group: DG01873
* Product (DG01873): D03368<JP> D01643<JP>

Cross-references:
* PubChem: 7848706
* LigandBox: D01643
